superpathway of arginine and polyamine biosynthesis

Organism: Escherichia coli K-12 MG1655
Source: EcoCyc 27.1

Identifier: ARG+POLYAMINE-SYN
Pathway class: Amines and Polyamines Biosynthesis
Sub-pathways: superpathway of polyamine biosynthesis I; L-arginine biosynthesis I (via L-ornithine)

Summary:
E. coli makes four polyamines, putrescine, spermidine, cadaverine, and aminopropylcadaverine, the syntheses of which are shown both here and in superpathway of polyamine biosynthesis I. In the absence of exogenous arginine, the principal flow to putrescine and hence spermidine is via ornithine decarboxylase. In the presence of exogenous arginine, however, when ornithine biosynthesis is halted by repression and feed-back inhibition, biosynthesis of putrescine occurs in two steps from arginine 1) by arginine decarboxylase (which is located in the periplasm so that the arginine that flows into polyamines never mixes with the intracellular pool of that amino acid) and then 2) by agmatinase which produces urea along with putrescine--the only urea-producing reaction in E. coli.

Review: Charlier, D. and N. Glansdorff (2004) "Biosynthesis of Arginine and Polyamines." EcoSal 3.6.1.10

Reaction steps:
[L-arginine biosynthesis I (via L-ornithine)]
1. 2 ATP + L-glutamine + hydrogen carbonate + H2O => 2 H+ + carbamoyl phosphate + L-glutamate + phosphate + 2 ADP (EC 6.3.5.5; CARBPSYN-RXN)
   enzyme: carbamoyl phosphate synthetase, encoded by carA (b0032) + carB (b0033); cofactors: Mg2+; activated by ammonium (allosteric), L-ornithine (allosteric), K+, IMP (allosteric); inhibited by acivicin, L-azaserine, L-2-amino-4-oxo-5-chloropentanoate, cyanate (competitive), 6-diazo-5-oxonorleucine, UMP (allosteric), 6-diazo-5-oxo-norvaline; Km ATP 10 µM, ADP 101 µM, ATP 320 µM, ATP 29 µM, ATP 44 µM, ATP 240 µM, ATP 430 µM, ATP 440 µM, L-glutamine 120 µM, hydrogen carbonate 1330 µM, ADP 130 µM, L-glutamine 150 µM, hydrogen carbonate 640 µM; kcat L-glutamine 4 /s, L-glutamine 2.2 /s, ATP 3.6 /s, ATP 4.04 /s, ATP 4.79 /s; evidence: experimental, PMID 215204, 229896, 223631, 6996701, 1737023, 5332549, 5319709, 3525565, 2186028, 1868065, 1531767, 1459243, 8095404. Note: Much of the early biochemical work was done with enzyme purified from E. coli B, e.g. [PMID 14301456, 5326356, 5339549, 5339550, 5339592, 4875281, 4884140, 4895023, 4903882, 4944634, 5003988, 4552049, 4568602, 4361273, 4574650, 4358554, 4358555, 4361832, 235545, 240389, 241076, 184454, 189805, 189806, 202598, 203588, 6243640, 6248548, 6754720].  In addition to the Mg2+ needed to complex with the nucleotide substrate, free Mg2+ is an absolute requirement for activity. Other ions also bind at the divalent cation site and the nucleotide site [PMID 229896].  In vitro, the enzyme also catalyzed ATP synthesis from carbamoyl-phosphate and ADP in the reverse direction [PMID 1737023]. High concentrations of ammonium enable catalytic activity in the absence of glutamine [PMID 3525565].  Representative kinetic data shown in the table on this page are for the following activities of the carbamoyl phosphate synthetase complex (assay conditions varied): glutamine-dependent ATPase reaction [PMID 14718657, 20187643, 18458150, 17209549, 1737023, 15081891, 9361005, 15876373], bicarbonate-dependent ATPase reaction [PMID 1737023], ATP synthesis reaction [PMID 20187643, 12244118] and glutaminase reaction [PMID 20187643]. For example, the kinetic parameters given in [PMID 20187643] are as follows: for the glutamine-dependent ATPase activity the Km for ATP was 0.24 mM and the kcat was 3.60 s^-1; for the bicarbonate-dependent ATPase activity (measured in the absence of glutamine) the Km for ATP was 0.051 mM and the kcat was 0.170 s^-1; for glutaminase activity the Km for glutamine was 0.15 mM and the kcat was 2.20 s^-1; and for ATP synthesis from ADP and carbamoyl phosphate the Km for ADP was 0.13 mM and the kcat was 0.13 s^-1.  The glutaminase activity showed two pH optima at 4.3 and 9.3 [PMID 8095404].  Ornithine activates the overall reaction by decreasing the apparent Km for MgATP, while UMP inhibits the reaction by increasing the apparent Km for MgATP [PMID 1531767].
[L-ornithine biosynthesis I]
2. L-glutamate + acetyl-CoA => H+ + N-acetyl-L-glutamate + coenzyme A (EC 2.3.1.1; N-ACETYLTRANSFER-RXN)
   enzyme: N-acetylglutamate synthase, encoded by argA (b2818); inhibited by L-citrulline, Cd2+, Cu2+, Zn2+, L-indospicine, L-arginine, O-[L-norvalyl-5]-isourea, Hg2+; Km acetyl-CoA 47 µM, L-glutamate 2650 µM; evidence: experimental, PMID 16890
3. N-acetyl-L-glutamate + ATP => N-acetylglutamyl-phosphate + ADP (EC 2.7.2.8; ACETYLGLUTKIN-RXN)
   enzyme: acetylglutamate kinase, encoded by argB (b3959); cofactors: Mg2+; Km ATP 290 µM, ATP 1100 µM, N-acetyl-L-glutamate 1300 µM, N-acetyl-L-glutamate 200 µM; evidence: experimental, PMID 10393305
4. H+ + N-acetylglutamyl-phosphate + NADPH <=> N-acetyl-L-glutamate 5-semialdehyde + NADP+ + phosphate (EC 1.2.1.38; N-ACETYLGLUTPREDUCT-RXN)
   enzyme: N-acetylglutamylphosphate reductase, encoded by argC (b3958); inhibited by Zn2+, Fe2+, Ni2+, Cu2+, a sulfhydryl reagent, Mn2+; Km phosphate 3000 µM; evidence: experimental, PMID 13863980. Note: This reaction can use arsenate in place of phosphate [PMID 4365537].  In general, inhibition of this reaction is more effective in the presence of phosphate [PMID 4365537].
5. N-acetyl-L-glutamate 5-semialdehyde + L-glutamate <=> N-acetyl-L-ornithine + 2-oxoglutarate (EC 2.6.1.11; ACETYLORNTRANSAM-RXN)
   enzyme: N-acetylornithine aminotransferase, encoded by gabT (b2662); cofactors: pyridoxal 5'-phosphate; Km N-acetyl-L-ornithine 17000 µM; evidence: experimental, PMID 25243376
   enzyme: N-acetylornithine aminotransferase, encoded by astC (b1748); cofactors: pyridoxal 5'-phosphate; Km N-acetyl-L-ornithine 3300 µM; kcat N-acetyl-L-ornithine 4.7 /s; evidence: author statement, experimental, PMID 9696779, 25243376. Note: An arginine-inducible acetylornithine transaminase has been isolated from E. coli W [PMID 8431, 112925]. The activity has not been characterized in E. coli K-12.  This activity has been assayed with the enzyme purified from E. coli BL21(DE3) [PMID 23484010].
   enzyme: N-acetylornithine aminotransferase, encoded by argD (b3359); cofactors: pyridoxal 5'-phosphate; inhibited by Fe2+, a sulfhydryl reagent, Cu2+; Km N-acetyl-L-ornithine 150 µM; kcat N-acetyl-L-ornithine 0.616667 /s; evidence: experimental, PMID 10074354, 6357954, 25243376. Note: The aminotransferase reaction can be assayed in both directions, but is physiologically favored in the N-acetyl-L-ornithine biosynthesis direction [PMID 10074354, 25243376].
6. N-acetyl-L-ornithine + H2O => L-ornithine + acetate (EC 3.5.1.16; ACETYLORNDEACET-RXN)
   enzyme: acetylornithine deacetylase, encoded by argE (b3957); cofactors: Zn2+; activated by phosphate, glutathione, Co2+; inhibited by Cd2+, Zn2+, a sulfhydryl reagent, Ni2+, N-α-acetyl-DL-norvaline, NaF (uncompetitive), acetate (competitive), EDTA, Cu2+, L-ornithine (competitive); Km N-acetyl-L-ornithine 2200 µM, N-acetyl-L-ornithine 800 µM, N-acetyl-L-ornithine 1200 µM, N-acetyl-L-ornithine 1560 µM; kcat N-acetyl-L-ornithine 1600 /s, N-acetyl-L-ornithine 3800 /s; evidence: experimental, PMID 1551850. Note: An 8-fold enhancement in enzyme activity was observed in the presence of 100 µM cobalt. Although the activity of the enzyme is stimulated 2-fold in the presence of 100 µM Zn(II), a further increase in the concentration of Zn(II) resulted in inhibition of the deacetylase activity. Zinc can bind stoichiometrically to the tight binding metal site but cobalt binds poorly to this site.   The enzyme exhibits absolute stereospecificity for acylated L-amino acids but is unable to hydrolyze N-acyl-D-amino acids. Similarly it is specific for α-N-acylated amino acids, showing no activity with ε-acetyl-L-lysine. The enzyme hydrolyzes chloro-N-acetylglycine and the N-acetylated and N-formylated forms of L-methionine.  The active site includes two metal ions, Zn and Co, and a single bridging water molecule that is hydrogen bonded to glutamate 144. Substrate binding occurs with the carbonyl group of the acyl moiety interacting with one of the metal ions, resulting in the polarization of the amide bond. The abstraction of a proton from water by glutamate 144 is partially rate limiting. The metal-bound hydroxide ion attacks the polarized carbonyl to generate the tetrahedral intermediate. Collapse of this intermediate requires the additional involvement of a general acid to donate a proton to the leaving amino acid, ornithine [PMID 10684608].  ArgE uses a binuclear metal center to promote substrate carbonyl polarization and assist in water hydrolysis. ArgE is nearly fully active upon the addition of one divalent Mn(II) ion. The second Mn(II) ion is likely to play a structural role. Mn(II) provides an ArgE enzyme that is nearly as capable as the Zn(II)-loaded form. Mn(II) binds 9 times more tightly to the first metal binding site and 10 times more tightly to the second metal binding site than Zn(II). Under physiological conditions in the absence of substrate, the second metal binding site is potentially occupied only when Mn(II) ions are present [PMID 17333302].
[L-arginine biosynthesis I (via L-ornithine)]
7. L-ornithine + carbamoyl phosphate <=> H+ + L-citrulline + phosphate (EC 2.1.3.3; ORNCARBAMTRANSFER-RXN)
   enzyme: ornithine carbamoyltransferase, encoded by argI (b4254); inhibited by phosphate, N-δ-(phosphonoacetyl)-L-ornithine, Zn2+ (competitive), a sulfhydryl reagent, L-norvaline; Km carbamoyl phosphate 50 µM, L-ornithine 320 µM; evidence: experimental, PMID 3072022. Note: Isomerization of the enzyme occurs upon the binding of the substrate carbamoyl phosphate. This is essential for the stereospecific addition of the second substrate L-ornithine. Arg-57 mutant shows no isomerization. [PMID 2674127] Substrates bind in order, phosphate is the last product to be released. [PMID 4319] Arg-57 is critical for isomerization and ornithine binding [PMID 2674127, 3072022]
   enzyme: ornithine carbamoyltransferase, encoded by argF (b0273); inhibited by N-δ-(phosphonoacetyl)-L-ornithine, Zn2+ (competitive), a sulfhydryl reagent; Km carbamoyl phosphate 360 µM; evidence: experimental, PMID 4558857, 2118516. Note: Isomerization of the enzyme occurs upon the binding of the substrate carbamoyl phosphate. This is essential for the stereospecific addition of the second substrate L-ornithine. Arg-57 mutant shows no isomerization. [PMID 2674127] Substrates bind in order, phosphate is the last product to be released. [PMID 4319] Arg-57 is critical for isomerization and ornithine binding [PMID 2674127, 3072022]
   follows step 1
8. L-aspartate + L-citrulline + ATP => H+ + L-arginino-succinate + diphosphate + AMP (EC 6.3.4.5; ARGSUCCINSYN-RXN)
   enzyme: argininosuccinate synthetase, encoded by argG (b3172); evidence: computational, PMID 2123815
9. L-arginino-succinate <=> L-arginine + fumarate (EC 4.3.2.1; ARGSUCCINLYA-RXN)
   enzyme: argininosuccinate lyase, encoded by argH (b3960); activated by Ni2+, Co2+; inhibited by Zn2+, a sulfhydryl reagent; evidence: experimental, PMID 6762207
[putrescine biosynthesis III]
10. H+ + L-ornithine => CO2 + putrescine (EC 4.1.1.17; ORNDECARBOX-RXN)
   enzyme: ornithine decarboxylase, encoded by speC (b2965); cofactors: pyridoxal 5'-phosphate; activated by GTP, anti-antizyme; inhibited by antizyme (noncompetitive), ppGpp, L-threonine 3-O-phosphate (noncompetitive), monofluoromethylornithine, monofluoromethylputrescine, 3-phospho-L-serine (noncompetitive), spermidine (competitive), O-phospho-L-tyrosine (noncompetitive), putrescine (competitive); Km L-ornithine 5600 µM; evidence: experimental, PMID 368795, 15587
   enzyme: ornithine decarboxylase, encoded by speF (b0693); cofactors: pyridoxal 5'-phosphate; activated by GDP, pppGpp, GTP, ppGpp; inhibited by spermidine, putrescine; Km L-ornithine 3600 µM; evidence: experimental, PMID 240388, 1939141, 21957966, 15587. Note: The enzyme was purified from E. coli UW44 [PMID 240388, 15587].
[putrescine biosynthesis I]
11. H+ + L-arginine => CO2 + agmatine (EC 4.1.1.19; ARGDECARBOX-RXN; location: periplasmic space (sensu Gram-negative Bacteria), cytosol)
   enzyme: arginine decarboxylase, degradative, encoded by adiA (b4117); cofactors: pyridoxal 5'-phosphate; inhibited by L-ornithine (competitive), spermidine (competitive), a ureido compound (competitive), L-lysine (competitive), a guanido compound (competitive); Km L-canavanine 1200 µM, L-arginine 650 µM; evidence: experimental, PMID 4870599. Note: In [PMID 4870599], the enzyme was purified from E. coli B.  2-norpyridoxal-P, omega-methylpyridoxal-P, and 6-methylpyridoxal-P can partially substitute for PLP [PMID 4870599].
   enzyme: arginine decarboxylase, encoded by speA (b2938); cofactors: pyridoxal 5'-phosphate, Mg2+; inhibited by 30S ribosomal subunit protein S20, 50S ribosomal subunit protein L34, α -allenylagmatine, α-monofluoromethylagmatine, α-monofluoromethylarginine, spermidine, α-difluoromethylarginine, putrescine (competitive), α -ethynylagmatine, (E)-α-monofluoromethyldehydroarginine; Km L-arginine 30 µM; evidence: experimental, PMID 4571773, 5330264, 8088419, 7539334, 19603287, 32155745. Note: The enzyme described in [PMID 4571773] was purified from an E. coli strain called UW 44. The enzyme described in [PMID 3297044] was purified from E. coli W.  Putrescine is a competitive inhibitor with respect to both Mg2+ and arginine [PMID 4571773].
12. H2O + agmatine => urea + putrescine (EC 3.5.3.11; AGMATIN-RXN)
   enzyme: agmatinase, encoded by speB (b2937); cofactors: Mn2+; inhibited by Co2+, guanidinium (competitive), Ni2+, L-ornithine (noncompetitive), EGTA, putrescine (competitive), L-arginine (competitive), EDTA; Km agmatine 250 µM, agmatine 1500 µM, agmatine 1100 µM, agmatine 1200 µM; kcat agmatine 131 /s, agmatine 120 /s, agmatine 140 /s; evidence: experimental, PMID 3081491, 5330264, 10329468, 10527864, 15369817, 32057730, 33946272. Note: A new continuous ITC assay for agmatinase activity was developed and yields comparable kinetic values to the colorimetric assay (reported below) [PMID 32057730].
[spermidine biosynthesis I]
13. S-adenosyl-L-methionine + H+ => CO2 + S-adenosyl 3-(methylthio)propylamine (EC 4.1.1.50; SAMDECARB-RXN)
   enzyme: S-adenosylmethionine decarboxylase, encoded by speD (b0120); cofactors: a pyruvoyl cofactor, Mg2+; activated by Mn2+, Ca2+, Fe2+, Al3+, Co2+, Fe3+, Li+; inhibited by S-adenosyl 3-(methylthio)propylamine (competitive), ethylglyoxalbis(guanylhydrazone) (competitive), 5'-(aminoiminomethyl)amino-5'-deoxyadenosine, 9-[6(S),9-diamino-5,6,7,8,9-pentadeoxy-β-D-ribo-nonafuranosyl]-9H-purin-6-amine, 9-[6(RS)-8-diamino-5,6,7,8-tetradeoxy-β-D-ribo-octofuranosyl]-9H-purin-6-amine, methylglyoxalbis(guanylhydrazone) (competitive), Zn2+, phenylhydrazine, spermidine, 5'-(dimethylsulfonio)-5'-deoxyadenosine (competitive), 5'-[(3-aminopropyl)-amino]-5'-deoxyadenosine, cyanoborohydride, borohydride, 5'-[(3-aminopropyl)methylamino]-5'-deoxyadenosine, 9-[6(RS)-C-carboxamido-5,6,7-trideoxy-β-D-ribo-octofuranosyl]-9H-purin-6-amine, S-adenosyl 3-(methylthio)propylamine, 5'-(dimethylsulfonio)-5'-deoxyadenosine, ethylglyoxalbis(guanylhydrazone), 5'-amino-5'-deoxyadenosine; Km S-adenosyl-L-methionine 200 µM, S-adenosyl-L-methionine 60 µM; kcat S-adenosyl-L-methionine 3.83333 /s; evidence: experimental, PMID 348695, 6749853, 3091070, 3322380, 3290196, 17567041. Note: The enzyme was activated by cations of varying charge and ionic radius. In addition to those listed here, the divalent ions of the lanthanides terbium, europium and gadolinium were also activators. Na+, K+, Cu2+ and Ni2+ were not activators and Zn2+ was a potent inhibitor [PMID 17567041].  A number of nucleosides related to S-adenosylmethionine were tested as potential aminopropyltransferase inhibitors of both the E. coli and rat prostate adenosylmethionine decarboxylases. Differences were found between the bacterial and mammalian enzymes. The most potent inhibitor was 5'-(dimethylsulfonio)-5'-deoxyadenosine (dimethyl(5'-adenosyl)sulfonium) for both enzymes. 5'-amino-5'-deoxyadenosine showed only 2% inhibition of the E. coli enzyme at 1 mM [PMID 3091070].  The E. coli enzyme was first purified from E. coli W [PMID 4909563, 7009611]; some inhibitor studies were done with enzyme from E. coli B [PMID 6351843].
14. putrescine + S-adenosyl 3-(methylthio)propylamine => H+ + spermidine + S-methyl-5'-thioadenosine (EC 2.5.1.16; SPERMIDINESYN-RXN)
   enzyme: spermidine synthase, encoded by speE (b0121); inhibited by dicyclohexylamine, S-adenosyl-1,8-diamino-3-thiooctane, p-hydroxymercuribenzoate, N-ethylmaleimide, spermidine, S-methyl-5'-thioadenosine; Km S-adenosyl 3-(methylthio)propylamine 85 µM, putrescine 78 µM; evidence: experimental, PMID 3526348, 23001854. Note: Purification of the enzyme was initially reported from E. coli W [PMID 4572733, 6993485].  Spermidine synthase activity was demonstrated after overexpression of plasmid-borne speE in a Δ(speE-speD) mutant [PMID 3526348].  Inhibition of this enzyme by S-adenosyl-1,8-diamino-3-thiooctane and dicyclohexylamine was studied in an Escherichia coli strain designated Merrell Research Center 59 [PMID 6406265].
[aminopropylcadaverine biosynthesis]
15. H+ + L-lysine => CO2 + cadaverine (EC 4.1.1.18; LYSDECARBOX-RXN)
   enzyme: lysine decarboxylase, encoded by ldcC (b0186); cofactors: pyridoxal 5'-phosphate; inhibited by ppGpp, pppGpp, putrescine, spermidine; evidence: experimental, PMID 6767710, 6349639, 9339543, 9226257, 9534244, 21957966
   enzyme: lysine decarboxylase, encoded by cadA (b4131); cofactors: pyridoxal 5'-phosphate; inhibited by ppGpp, 6-aminohexanoate (competitive); Km L-lysine 420 µM, L-lysine 2000 µM; kcat L-lysine 30 /s; evidence: experimental, PMID 17209032, 6767710, 16301313, 21494223, 21278708, 21957966. Note: The enzyme was first studied in E. coli B [PMID 13208257, 13218704, 6353151, 4908533, 4590109, 4204273]. Data reported in [PMID 3887985] was obtained using the E. coli MRE600 strain (which is not a K-12 strain).
16. cadaverine + S-adenosyl 3-(methylthio)propylamine => H+ + aminopropylcadaverine + S-methyl-5'-thioadenosine (EC 2.5.1; RXN0-5217)
   enzyme: aminopropylcadaverine synthase, encoded by speE (b0121); evidence: experimental, PMID 4572733. Note: The enzyme from E. coli W was shown to use cadaverine as a substrate, but at a reduced rate relative to putrescine [PMID 4572733].
   follows step 13

Genes (22): carA, carB, argA, argB, argC, gabT, astC, argD, argE, argI, argF, argG, argH, speC, speF, adiA, speA, speB, speD, speE, ldcC, cadA
